# UDP-N-acetyl-D-glucosamine:1D-myo-inositol 3-phosphate alpha-D-glycosyltransferase
KEGG reaction R09634

Equation
UDP-N-acetyl-alpha-D-glucosamine + 1D-myo-Inositol 3-phosphate <=> 1-O-(2-Acetamido-2-deoxy-alpha-D-glucopyranosyl)-1D-myo-inositol 3-phosphate + UDP

Compounds
UDP (C00015, C9H14N2O12P2)
UDP-N-acetyl-alpha-D-glucosamine (C00043, C17H27N3O17P2)
1D-myo-Inositol 3-phosphate (C04006, C6H13O9P)
1-O-(2-Acetamido-2-deoxy-alpha-D-glucopyranosyl)-1D-myo-inositol 3-phosphate (C19761, C14H26NO14P)

Substrate-product pairs
UDP / UDP-N-acetyl-alpha-D-glucosamine (RC00005)
1D-myo-Inositol 3-phosphate / 1-O-(2-Acetamido-2-deoxy-alpha-D-glucopyranosyl)-1D-myo-inositol 3-phosphate (RC00049)

Enzymes
D-inositol-3-phosphate glycosyltransferase (EC 2.4.1.250)

Cross-references
RHEA: 26191
